GRINA (glutamate receptor, ionotropic, N-methyl D-aspartate-associated protein 1 (glutamate binding))
Signalling relations curated in SPIKE. Organism: Homo sapiens.

- Member of: GRIN (family)